Ortholog: solute carrier family 25 (peroxisomal adenine nucleotide transporter), member 17
KEGG ortholog K13354
Symbol: SLC25A17, PMP34

Pathways
* Peroxisome (map04146)
* Peroxisome - yeast (map04149)

Functional classification
* KEGG Orthology (KO) > Brite Hierarchies > Protein families: signaling and cellular processes > Transporters
* Transporters > Solute carrier family (SLC) > SLC25: Mitochondrial carrier

Genes in model organisms
* Homo sapiens (human): SLC25A17
* Mus musculus (house mouse): Slc25a17
* Drosophila melanogaster (fruit fly): PMP34
* Saccharomyces cerevisiae (budding yeast): ANT1
* Arabidopsis thaliana (thale cress): PXN, PNC1, PNC2
* Rattus norvegicus (rat): Slc25a17
* Danio rerio (zebrafish): slc25a17, slc25a17l
* Oryza sativa japonica (Japanese rice): 4328774, 4332347, 4338691, 4347528

Cross-references
* GO: 0000295
* TC: 2.A.29.20

References
* Agrimi G et al. The human gene SLC25A17 encodes a peroxisomal transporter of coenzyme A, FAD and NAD+. Biochem J 443:241-7 (2012) doi:10.1042/BJ20111420
* Linka N et al. Peroxisomal ATP import is essential for seedling development in Arabidopsis thaliana. Plant Cell 20:3241-57 (2008) doi:10.1105/tpc.108.062042
